Pentose phosphate pathway in Carboxydothermus hydrogenoformans (strain ATCC BAA-161 / DSM 6008 / Z-2901)

Class: Carbohydrate degradation

Sub-pathway: D-glyceraldehyde 3-phosphate and beta-D-fructose 6-phosphate from D-ribose 5-phosphate and D-xylulose 5-phosphate (non-oxidative stage)
Step 2 of 3: Transaldolase, gene tal (CHY_0129), UniProt Q3AFT3, EC 2.2.1.2
  D-sedoheptulose 7-phosphate + D-glyceraldehyde 3-phosphate = D-erythrose 4-phosphate + beta-D-fructose 6-phosphate [RHEA:17053]
  Location: Cytoplasm
  Function: Transaldolase involved in the non-oxidative phase in the pentose phosphate pathway. Catalyzes the reversible conversion of sedoheptulose-7-phosphate and D-glyceraldehyde 3-phosphate into erythrose-4-phosphate and beta-D-fructose 6-phosphate. Transaldolase is important for the balance of metabolites in the pentose-phosphate pathway.
  Evidence for the pathway: by sequence model
